alcohol dehydrogenase
Rhea reaction RHEA:25290

Enzyme classification: EC 1.1.1.1, alcohol dehydrogenase
Equation: ethanol + NAD(+) = acetaldehyde + NADH + H(+)
Participants:
- ethanol: CHEBI:16236; formula C2H6O, charge 0; SMILES CCO
- NAD(+) [NAD(1−)]: CHEBI:57540; formula C21H26N7O14P2, charge -1; SMILES NC(=O)c1ccc[n+]([C@@H]2O[C@H](COP(=O)([O-])OP(=O)([O-])OC[C@H]3O[C@@H](n4cnc5c(N)ncnc54)[C@H](O)[C@@H]3O)[C@@H](O)[C@H]2O)c1
- acetaldehyde: CHEBI:15343; formula C2H4O, charge 0; SMILES CC=O
- NADH [NADH(2−)]: CHEBI:57945; formula C21H27N7O14P2, charge -2; SMILES NC(=O)C1=CN([C@@H]2O[C@H](COP(=O)([O-])OP(=O)([O-])OC[C@H]3O[C@@H](n4cnc5c(N)ncnc54)[C@H](O)[C@@H]3O)[C@@H](O)[C@H]2O)C=CC1
- H(+) [hydron]: CHEBI:15378; formula H, charge 1; SMILES [H+]
Reaction SMILES (left to right): CCO.NC(=O)C1=CC=C[N+]([C@@H]2O[C@H](COP(=O)([O-])OP(=O)([O-])OC[C@H]3O[C@@H](N4C=NC5=C4N=CN=C5N)[C@H](O)[C@@H]3O)[C@@H](O)[C@H]2O)=C1>>[H]C(C)=O.NC(=O)C1=CN([C@@H]2O[C@H](COP(=O)([O-])OP(=O)([O-])OC[C@H]3O[C@@H](N4C=NC5=C4N=CN=C5N)[C@H](O)[C@@H]3O)[C@@H](O)[C@H]2O)C=CC1.[H+]
Status: approved, chemically balanced.
Gene Ontology function: GO:0120542 ethanol dehydrogenase (NAD+) activity
Cross-references: Reactome R-HSA-71707.3; EcoCyc ALCOHOL-DEHYDROG-RXN; MetaCyc ALCOHOL-DEHYDROG-RXN; KEGG R00754
Specific form of: a primary alcohol + NAD(+) = an aldehyde + NADH + H(+) (RHEA:10736); ethanol + A = acetaldehyde + AH2 (RHEA:33567)

Enzymes curated in Swiss-Prot (24 proteins, 16 organisms):
- Arabidopsis thaliana (Mouse-ear cress): ADH1, Alcohol dehydrogenase class-P (P06525; physiological direction left-to-right and right-to-left; experimental; PMID:38308388, PMID:20508152)
- Escherichia coli (strain K12): adhE, Bifunctional aldehyde-alcohol dehydrogenase AdhE (P0A9Q7; physiological direction right-to-left; experimental; PMID:10922373, PMID:17280641, PMID:2015910); eutG, Probable alcohol dehydrogenase EutG (P76553; curator inference; PMID:22731523)
- Homo sapiens (Human): ADH1B, Alcohol dehydrogenase 1B (P00325; physiological direction left-to-right; experimental; PMID:15564879, PMID:2738060, PMID:3676282, PMID:6342669); ADH1C, Alcohol dehydrogenase 1C (P00326; physiological direction left-to-right; experimental; PMID:2738060, PMID:6342669, PMID:6391957); ADH1A, Alcohol dehydrogenase 1A (P07327; physiological direction left-to-right; by similarity)
- Macaca mulatta (Rhesus macaque): ADH1A, Alcohol dehydrogenase 1A (P28469; physiological direction left-to-right; experimental; PMID:1618764)
- Moraxella sp. (strain TAE123): adh, Alcohol dehydrogenase (Q8GIX7; physiological direction left-to-right; experimental; PMID:32596590, PMID:9660191)
- Saccharomyces cerevisiae (strain ATCC 204508 / S288c) (Baker's yeast): ADH1, Alcohol dehydrogenase 1 (P00330; physiological direction left-to-right and right-to-left; experimental; PMID:241323, PMID:3546317, PMID:4352908, PMID:6985717); ADH2, Alcohol dehydrogenase 2 (P00331; physiological direction left-to-right and right-to-left; experimental; PMID:3546317); ADH3, Alcohol dehydrogenase 3, mitochondrial (P07246; physiological direction left-to-right and right-to-left; experimental; PMID:3546317); ADH4, Alcohol dehydrogenase 4 (P10127; physiological direction right-to-left; experimental; PMID:3282541)
- Schizosaccharomyces pombe (strain 972 / ATCC 24843) (Fission yeast): adh1, Alcohol dehydrogenase (P00332; physiological direction left-to-right and right-to-left; experimental; PMID:3546317); adh4, Alcohol dehydrogenase 4 (Q09669; physiological direction left-to-right and right-to-left; experimental; PMID:15040954, PMID:16999687)
- Streptococcus pneumoniae serotype 2 (strain D39 / NCTC 7466): adhE, Aldehyde-alcohol dehydrogenase (A0A0H2ZM56; experimental; PMID:25312953)
- Thermococcus barophilus: TBCH5v1_0547, Alcohol dehydrogenase (A0A0S1X9S7; experimental; PMID:33428959)
- Zymomonas mobilis subsp. mobilis (strain ATCC 31821 / ZM4 / CP4): adhB, Alcohol dehydrogenase 2 (P0DJA2; physiological direction left-to-right and right-to-left; experimental; PMID:2935393)
- Escherichia coli O157:H7: adhE, Bifunctional aldehyde-alcohol dehydrogenase AdhE (P0A9Q8; physiological direction right-to-left; by similarity)
- Pan troglodytes (Chimpanzee): ADH1B, Alcohol dehydrogenase 1B (Q5R1W2; physiological direction left-to-right; by similarity)
- Papio hamadryas (Hamadryas baboon): ADH1C, Alcohol dehydrogenase 1C (O97959; physiological direction left-to-right; by similarity); ADH1B, Alcohol dehydrogenase 1B (P14139; physiological direction left-to-right; by similarity)
- Pongo abelii (Sumatran orangutan) (Pongo pygmaeus abelii): ADH1A, Alcohol dehydrogenase 1A (Q5RBP7; physiological direction left-to-right; by similarity)
- Salmonella typhimurium (strain LT2 / SGSC1412 / ATCC 700720): eutG, Probable alcohol dehydrogenase EutG (P41795; curator inference; PMID:10464203, PMID:16585748, PMID:7868611)
- Streptococcus pneumoniae serotype 4 (strain ATCC BAA-334 / TIGR4): adhE, Aldehyde-alcohol dehydrogenase (A0A0H2URT2; by similarity)

Literature: PMID:38308388, PMID:9660191
